iCstr1054FB23 (BioModels MODEL2304270001): Fatty acid biosynthesis
Organism: Corynebacterium striatum
3 reactions and 5 genes.

- Acetyl-CoA + ATP + Bicarbonate -> ADP + H+ + Malonyl CoA + Phosphate in the default. Acetyl-CoA carboxylase (EC 6.4.1.2), encoded by I6I11_12325 or I6I11_12590.
- Acyl carrier protein + Malonyl CoA + H+ <-> CoA + Malonyl-[acyl-carrier protein] in the default. Malonyl-CoA-ACP transacylase (EC 2.3.1.-, 2.3.1.0, 2.3.1.39, 2.3.1.85, 2.3.1.86), encoded by I6I11_05125 or I6I11_06700.
- ATP + CoA + Hexadecanoate (n-C16:0) -> AMP + Palmitoyl-CoA (n-C16:0CoA) + Diphosphate in the default. Fatty acid  CoA ligase  hexadecanoate (EC 6.2.1.3), encoded by I6I11_10835.